Lipoprotein biosynthesis (signal peptide cleavage) in Escherichia coli (strain SE11)

Class: Protein modification

Member: Lipoprotein signal peptidase, gene lspA (ECSE_0025), UniProt B6HZ22, EC 3.4.23.36
  Release of signal peptides from bacterial membrane prolipoproteins. Hydrolyzes -Xaa-Yaa-Zaa-|-(S,diacylglyceryl)Cys-, in which Xaa is hydrophobic (preferably Leu), and Yaa (Ala or Ser) and Zaa (Gly or Ala) have small, neutral side chains.
  Location: Cell inner membrane; Multi-pass membrane protein
  Evidence for the pathway: by sequence model
